Curated chemical-gene interactions, Comparative Toxicogenomics Database
Organism: Homo sapiens

The compound results in decreased expression of mRNA:
- BAD, TRADD (PMID 33554279)

The compound results in increased expression of mRNA:
- BCL2 (PMID 33554279)

The compound results in decreased activity of protein:
- CASP3 (PMID 33554279)

Effects on cell and tissue processes:
- the compound results in increased import across plasma membrane, in Hepatocytes, Cell Line, Tumor (PMID 33554279)
- the compound results in increased import across plasma membrane, in Caco-2 Cells (PMID 33554279)

Compound: Iron, Dietary (MeSH D019266)
